peptidoglycan-N-acetylglucosamine amidohydrolase
KEGG reaction R09721

Equation
Peptidoglycan(N-acetyl-D-glucosamine) + n H2O <=> Peptidoglycan-D-glucosamine + n Acetate

Compounds
  H2O (C00001, H2O)
  Acetate (C00033, C2H4O2)
  Peptidoglycan(N-acetyl-D-glucosamine) (C04394, (C19H30N3O11R)n)
  Peptidoglycan-D-glucosamine (C19842, (C17H28N3O10R)n)

Substrate-product pairs
  Peptidoglycan(N-acetyl-D-glucosamine) / Peptidoglycan-D-glucosamine (RC00166)
  Acetate / Peptidoglycan(N-acetyl-D-glucosamine) (RC00300)

Enzymes
  peptidoglycan-N-acetylglucosamine deacetylase (EC 3.5.1.104)
